Increase, Mucin production leads to Decrease, Lung function
Key event relationship 2859, AOP-Wiki
Upstream event: Increase, Mucin production
Downstream event: Decrease, Lung function

Taxa (evidence): Homo sapiens (moderate), Rattus norvegicus (moderate), Mustela furo (moderate)
Sex: Unspecific

Part of:
- EGFR Activation Leading to Decreased Lung Function (AOP 148)

Description:
Increased mucin production and mucus hypersecretion following acute exposure are thought to contribute to innate airway defenses and are most likely limited by anti-inflammatory mechanisms aimed at resolving the exposure-related stress (Ramos, Krahnke, and Kim 2014; Rose and Voynow 2006). However, under chronic exposure conditions, with a support of increased number of specialized mucin-expressing goblet cells, mucus production sustains. When intracellular mucin is secreted into the lumen, it gets hydrated and expands massively (Verdugo 1991) leading to airway narrowing which ultimately decreases the airflow to lungs. This process may lead to airway obstruction and progressive decline in lung function (Aoshiba and Nagai 2004; Victor Kim and Criner 2015; Vestbo, Prescott, and Lange 1996). The association between increased mucin production and lung function decrease is correlative and is described in human patients as well as in animal models. The link between mucus hypersecretion and decreased lung function as well as increased hospitalization / mortality rates is shown in various clinical studies (Ekberg-Aronsson et al. 2005; Vestbo and Rasmussen 1989; Lahousse et al. 2017; Corhay et al. 2013). Lung function is commonly tested through spirometry by measuring forced expiratory volume in 1 s (FEV1) – the maximum volume of air that can forcibly be exhaled during the first second following maximal inhalation and forced vital capacity (FVC) – the maximum volume of air that can forcibly be exhaled following maximal inhalation.

Evidence collection:
The relevant research articles supporting this KER were identified using keywords: “mucin” or “mucus” AND terms for pulmonary function test (spirometry) parameters such as “FEV/forced expiratory volume” or “FVC/forced vital capacity” or “VC/ vital capacity” or “PEF/peak expiratory flow” as well as other search terms of lung capacity measures such as “plethysmography”. Referenced articles within retrieved studies and reviews were also consulted. Not all retrieved articles were included as a support for this KER since they generally repeat the same conclusions listed in the evidence texts below.

Biological plausibility:
Clinical studies showed that MUC5AC expression in bronchial epithelium was inversely correlated with FEV in 1 s (% predicted) and with FEV1/FVC ratio (Caramori et al., 2009; Innes et al., 2006), model animal studies support the link between increased production of mucins and decrease in lung function (Feng et al. 2019; He et al. 2017; Raju et al. 2016), and epidemiological evidence indicates an association between mucus hypersecretion and decreased lung function (Allinson et al., 2015; Pistelli et al., 2003; Vestbo et al., 1996). The cause-effect relationship between increased mucin production and decreased lung function cannot be conclusively proven, but the link between mucus hypersecretion and airway obstruction / lung function decline is clinically accepted. However, increased mucin production needs to be persistent in order to result in sustained mucus hypersecretion. In addition, impaired mucociliary clearance contributes to airway obstruction (Whitsett 2018) and it is currently unclear whether chronic mucus hypersecretion alone is sufficient to elicit a decrease in lung function. Considering all above-mentioned, we suggest moderate biological plausibility for this KER.

Empirical evidence:
The evidences compiled below show association between increased mucin production (upstream KE) and decreased lung function (downstream KE). We present several studies on this association that represent the general consensus in the scientific and medical field, more information on the correlation between mucin/mucus concentration and lung function decrease parameters can be derived also from number of review articles (Button, Anderson, and Boucher 2016; Pistelli, Lange, and Miller 2003; Ramos, Krahnke, and Kim 2014; Shen et al. 2018).
-
The volume of epithelial mucin stores, assessed as volume of mucin per surface area of basal lamina, was larger in bronchial biopsies from smokers with airflow obstruction than in those without and correlated with the FEV1 (Forced expiratory volume in 1 s) /FVC (Forced vital capacity) ratio. The increase in stored mucin occurs because of an increase in MUC5AC levels and despite a decrease in MUC5B (Innes et al. 2006).
-
MUC5AC protein and mucus glycoconjugate levels were increased in the airways of COPD patients compared with non-COPD patients. Lung function tests of COPD patients suggested function deterioration compared with non-COPD group (Ma et al. 2005).
-
MUC5AC expression in bronchial epithelium was inversely correlated with FEV1 (% predicted) in COPD patients (Caramori et al. 2009).
-
Increased MUC5AC concentrations in sputum were reliably associated with parameters of lung function decline, including decreased FEV1, FEF25-75% (forced expiratory flow, midexpiratory phase), RV/TLC (residual volume/total lung capacity ratio) (Radicioni et al. 2021).
-
The MUC5AC levels in the bronchoalveolar lavage fluid of patients with interstitial lung disease were negatively correlated with FEV1/FVC (r=-0.761, p=0.000), FEV1 predicted value (r=-0.668, p=0.002), and diffusing capacity (r=-0.606, p=0.006) (Wei et al. 2019).
-
In bronchial tissues of COPD patients MUC5AC mRNA levels were negatively correlated with FEV1/FVC (P = 0.01), FEV1% predicted (P = 0.01), V(50)% predicted and V(25)% predicted data (markers of small airway obstruction) (r = -0.53, r = -0.53, r = -0.48, r = -0.43, P < 0.01) (Wang et al. 2007). 
-
Cigarette smoke (CS)-exposed ferrets displayed greater MUC5AC and MUC5B staining in the airway epithelium. PAS-positive goblet cell area was also higher in CS-exposed ferret airways. Inspiratory capacity, a sensitive marker of airway obstruction, was significantly reduced in CS-exposed ferrets (Raju et al. 2016).
-
Rats exposed to biomass fuel (BMF) and motor vehicle exhaust (MVE) had increased levels of MUC5AC immunostaining and AB/PAS staining in the lung sections compared to the controls at 3 months. After 7 months of exposure to BMF or MVE significant reductions in lung function were observed, manifested by increased resistance and functional residual capacity (FRC), and decreased dynamic pulmonary compliance (Cdyn), peak expiratory flow (PEF) and FEV at 20 ms/FVC (He et al. 2017).
-
In allergen challenged rats statistically significant changes is lung function parameters were observed by 1 to 3 days of challenge (reductions in inspiratory capacity, functional residual capacity, FVC, PEF, maximum mid-expiratory flow and increases in respiratory system resistance and lung elastance). Mucin content (measured by electrophoretic mobility shift assay) in the bronchoalveolar lavage fluid samples was increased from day 1, and up to 6 days after antigen challenge and correlated with the increases in PAS-positive cells in the bronchial epithelium (Celly et al. 2006).
The following evidences support the notion of causality between upstream KE and downstream KE.
-
The authors used a peptide derived from the myristoylated alanine-rich C kinase substrate protein NH2-terminal sequence (MANS) which was shown to selectively block methacholine (MCh)-induced mucin hypersecretion in mouse model of asthma (Singer et al. 2004). MCh-induced mucin secretion was significantly inhibited in MANS-pretreated mouse airways. MCh-induced fall in specific airway conductance (sGaw) was partially inhibited by MANS peptide (Agrawal et al. 2007).
-
In acute exacerbation of chronic obstructive pulmonary disease (AECOPD) rat model MUC5AC mRNA and protein levels as well as mucous glycoconjugates (AB/PAS staining) were elevated, and increased phosphorylations of EGFR, PI3K and AKT were observed. Concomitantly, lung function parameters were decreased. Administration of Louqin Zhisou decoction (LQZS; Chinese herbal formula) to AECOPD rats attenuated the levels of phosphorylated EGFR, PI3K and AKT, decreased elevated MUC5AC levels and AB/PAS staining, and resulted in improved maximal voluntary ventilation (Feng et al. 2019). Similarly, in the study by Lin and colleagues, EGFR, p38MAPK and MUC5AC levels were increased along with decreases in lung function parameters (FVC, FEV0.1, FEV0.3, FEV0.1/FVC and FEV0.3/FVC) in COPD model rats whereas electroacupuncture at "Zusanli" (ST36) reversed both the increased levels of EGFR, p38MAPK and MUC5AC and the decreased levels of the lung function parameters (Lin et al. 2021). These data combined with the accepted knowledge in the field suggest causal relationship across the axis EGFR/increased mucin production/decreased lung function.
The following evidences show association between chronic mucus hypersecretion and decreased lung function. We include these evidences as supporting information based on assumption that increased mucin production is a prerequisite for chronic mucus hypersecretion.
-
Chronic mucus hypersecretion was significantly and consistently associated with decline in lung function, i.e. FEV1 and an increased risk of subsequent hospitalization from COPD (Vestbo, Prescott, and Lange 1996).
-
Chronic mucus hypersecretion was associated with both a lower FEV1 and faster FEV1 decline (Allinson et al. 2016).
-
Several other patient studies of COPD and chronic bronchitis show correlations between chronic mucus hypersecretion symptoms such as long-term (at least 3 months and usually up to 2 years and more) cough, sputum production, presence of phlegm on most days, with lower FEV1% and FVC% (de Oca et al. 2012; Lahousse et al. 2017; Corhay et al. 2013; V. Kim et al. 2016; Liang et al. 2017).

Uncertainties and inconsistencies:
Physiological response to stressors that increase mucin production often is resolved after stressor exposure is eliminated, and the normal function of the airway is restored. For this KER to occur, sustained mucin production should ensue. Moreover, the KER is based on assumption that increased mucin production logically leads to mucin hypersecretion. However, when mucin secretion is inhibited (e.g. through MANS peptide (Singer et al. 2004)), increase in mucin production might not translate into mucin hypersecretion. A study of endobronchial biopsies from patients with mild and moderate asthma showed an increase in stored mucin compared with healthy controls. Stored mucin levels were similar in mild and moderate asthma patients, however secreted mucin was significantly lower in mild asthma patients than in moderate asthma patients (28.4 ± 6.3 versus 73.5 ± 47.5 µg/ml). These data add uncertainty to the KER by signifying the role of mucin secretion which is needed for downstream KE to occur (Ordoñez et al. 2001).

Known modulating factors:
Modulating Factor (MF) | MF Specification | Effect(s) on the KER | Reference(s)
Mucociliary clearance (MCC) | Mucus removal through ciliary movement | Impaired MCC contributes to decreased lung function (see also AOPs 411, 424, 425) | Ramos, Krahnke, and Kim 2014

Quantitative understanding:
Below we list some quantitative aspects of the response relationship.

Response-response relationship:
The evidences below are correlative and are not sufficient to conclude on causality of the KER.
-
COPD patients with decreased lung function had increased mucin expression. MUC5AC protein levels detected by immunohistochemistry were significantly higher (0.27%±0.09%) in COPD group compared with non-COPD group (0.20%±0.10%) Similarly, histopathological analysis of goblet cells with AB/PAS staining (detection of mucus glycoconjugates) revealed significantly higher amount of goblet cells (0.20%±0.10%) in COPD group than in the non-COPD group (0.13%±0.06%). Lung function tests operated on patients indicated significantly lower FEV1/FVC ratio and FEV1% in COPD group (FEV1/FVC: 63.78% ±6.60%, FEV1%: 77.56%±12.74%) compared to non-COPD group (FEV1/FVC: 79.80%±4.47%, FEV1%: 92.05%±15.17%). (Ma et al. 2005).
-
The area occupied by AB/PAS stained cells in the bronchial submucosal glands was significantly increased in COPD patients [20% (5.5–31.7%) gland area] in comparison to smokers with normal lung function [9.5% (2.5–17.5%)] and non-smokers [2% (0.4–6.2%)]. The area occupied by MUC5AC stained cells in the bronchial epithelium was also increased in smokers (with ⁄ without COPD) [73.5% (25–92%) epithelial area] compared with non-smokers [15% (2.7–32%)]. MUC5AC expression inversely correlated with FEV1 (% of predicted), indicating a potential role of MUC5AC in the pathogenesis of airflow obstruction in COPD (Caramori et al. 2009).
-
Following exposure to smoke from 3R4F research cigarettes for 1 h twice daily for 6 months, ferrets showed increased mucin production, increased number of goblet cells and chronic mucus hypersecretion (histology, PAS staining, MUC5AC and MUC5B staining). Mucus expression measured by PAS-positive goblet cell area, normalized by the size of the airway lumen to account for cell variation due to airway diameter, was 60% higher in smoke-exposed than in air-exposed animals (0.042% ± 0.025% smoke vs. 0.025% ± 0.013% air control). Inspiratory capacity, a sensitive marker of airway obstruction, was significantly reduced in smoke-exposed ferrets (79.5 ± 9.4 mL vs. 85.9 ± 5.9 mL air control) (Raju et al. 2016).
-
Increased MUC5AC concentration in sputum was associated with lung function decrease parameters such as decreased FEV1, FEF25-75%, RV/TLC. Statistical modelling of 3-year longitudinal data indicated that baseline MUC5AC (but not MUC5B) concentration is a significant predictor for lung function decrease (FEV1 (p=0.010), FEV1/FVC (p=0.013), FEF25–75% (p=0.0005), FVC (p=0.14), CAT (COPD assessment test) score decline (p<0.0001)). Current smokers at-risk for COPD with raised baseline visit MUC5AC concentrations showed decline in lung function over 4 years whereas former smokers at-risk for COPD with normal baseline MUC5AC concentrations did not show lung function decline during the same observational period (Radicioni et al. 2021).
-
AECOPD rat model showed declines in lung function parameters such as forced expiratory volume in 0.3 second (FEV0.3), FEV0.3/FVC% and maximal voluntary ventilation MVV (P < 0.01) measured with pulmonary functionality test machine AniRes2005. AB/PAS-staining in rat airway epithelium was 18.73 ± 2.38% compared to 0.02 ± 0.02% in control animals. Similarly, MUC5AC mRNA and protein levels were increased in AECOPD rats. Administration of LQZS to AECOPD rats decreased AB/PAS staining to 1.49 ± 1.18%, abolished AECOPD-related MUC5AC mRNA and protein upregulation, and resulted in improved MVV parameter (Feng et al. 2019).

Time scale:
An observational longitudinal study showed that raised MUC5AC concentrations at initial monitoring visit of smokers at-risk for COPD resulted in significant lung function decline (FEV1) over 4 years (Radicioni et al. 2021).
In longitudinal follow-up studies of patients with chronic mucus hypersecretion an excess decline in FEV1 was recognized throughout years, suggesting that mucus hypersecretion may lead to progressive lung function decline in time (Sherman et al. 1992; Vestbo, Prescott, and Lange 1996). An analysis of the National Survey of Health and Development (NSHD) data indicated that chronic mucus hypersecretion was associated with smoking status, and that the longer it was present, the faster was the decline in FEV1, corresponding to an additional decrement of 3.6 ± 2.5 ml/yr per occasion (Allinson et al. 2016).
Generally, it is observed that the prevalence of chronic mucus hypersecretion increases with age (Viegi et al. 2007) indicating that long-term exposures are needed for the stressor-induced increase in mucin production to develop into chronic mucus hypersecretion with an eventual risk of lung function decline.

Taxonomic applicability:
Increased mucin production correlating with decreased lung function was shown in human patients and animal models (ferret and rodents).

References:
Agrawal, A., S. Rengarajan, K. B. Adler, A. Ram, B. Ghosh, M. Fahim, and B. F. Dickey. 2007. "Inhibition of mucin secretion with MARCKS-related peptide improves airway obstruction in a mouse model of asthma." J Appl Physiol (1985) 102 (1): 399-405. https://doi.org/10.1152/japplphysiol.00630.2006.
Allinson, J. P., R. Hardy, G. C. Donaldson, S. O. Shaheen, D. Kuh, and J. A. Wedzicha. 2016. "The Presence of Chronic Mucus Hypersecretion across Adult Life in Relation to Chronic Obstructive Pulmonary Disease Development." Am J Respir Crit Care Med 193 (6): 662-72. https://doi.org/10.1164/rccm.201511-2210OC.
Aoshiba, Kazutetsu, and Atsushi Nagai. 2004. "Differences in airway remodeling between asthma and chronic obstructive pulmonary disease." Clinical Reviews in Allergy & Immunology 27 (1): 35-43. https://doi.org/10.1385/criai:27:1:035. http://dx.doi.org/10.1385/CRIAI:27:1:035.
Button, B., W. H. Anderson, and R. C. Boucher. 2016. "Mucus Hyperconcentration as a Unifying Aspect of the Chronic Bronchitic Phenotype." Ann Am Thorac Soc 13 Suppl 2 (Suppl 2): S156-62. https://doi.org/10.1513/AnnalsATS.201507-455KV.
Caramori, G., P. Casolari, C. Di Gregorio, M. Saetta, S. Baraldo, P. Boschetto, K. Ito, L. M. Fabbri, P. J. Barnes, I. M. Adcock, G. Cavallesco, K. F. Chung, and A. Papi. 2009. "MUC5AC expression is increased in bronchial submucosal glands of stable COPD patients." Histopathology 55 (3): 321-31. https://doi.org/10.1111/j.1365-2559.2009.03377.x.
Celly, C. S., A. House, S. J. Sehring, X. Y. Zhang, H. Jones, J. A. Hey, R. W. Egan, and R. W. Chapman. 2006. "Temporal profile of forced expiratory lung function in allergen-challenged Brown-Norway rats." Eur J Pharmacol 540 (1-3): 147-54. https://doi.org/10.1016/j.ejphar.2006.04.020.
Corhay, J. L., W. Vincken, M. Schlesser, P. Bossuyt, and J. Imschoot. 2013. "Chronic bronchitis in COPD patients is associated with increased risk of exacerbations: a cross-sectional multicentre study." Int J Clin Pract 67 (12): 1294-301. https://doi.org/10.1111/ijcp.12248.
de Oca, M. M., R. J. Halbert, M. V. Lopez, R. Perez-Padilla, C. Tálamo, D. Moreno, A. Muiño, J. R. Jardim, G. Valdivia, J. Pertuzé, and A. M. Menezes. 2012. "The chronic bronchitis phenotype in subjects with and without COPD: the PLATINO study." Eur Respir J 40 (1): 28-36. https://doi.org/10.1183/09031936.00141611.
Ekberg-Aronsson, M., K. Pehrsson, J. A. Nilsson, P. M. Nilsson, and C. G. Löfdahl. 2005. "Mortality in GOLD stages of COPD and its dependence on symptoms of chronic bronchitis." Respir Res 6 (1): 98. https://doi.org/10.1186/1465-9921-6-98.
Feng, F., J. Du, Y. Meng, F. Guo, and C. Feng. 2019. "Louqin Zhisou Decoction Inhibits Mucus Hypersecretion for Acute Exacerbation of Chronic Obstructive Pulmonary Disease Rats by Suppressing EGFR-PI3K-AKT Signaling Pathway and Restoring Th17/Treg Balance." Evid Based Complement Alternat Med 2019: 6471815. https://doi.org/10.1155/2019/6471815.
He, F., B. Liao, J. Pu, C. Li, M. Zheng, L. Huang, Y. Zhou, D. Zhao, B. Li, and P. Ran. 2017. "Exposure to Ambient Particulate Matter Induced COPD in a Rat Model and a Description of the Underlying Mechanism." Sci Rep 7: 45666. https://doi.org/10.1038/srep45666.
Innes, A. L., P. G. Woodruff, R. E. Ferrando, S. Donnelly, G. M. Dolganov, S. C. Lazarus, and J. V. Fahy. 2006. "Epithelial mucin stores are increased in the large airways of smokers with airflow obstruction." Chest 130 (4): 1102-8. https://doi.org/10.1378/chest.130.4.1102.
Kim, V., H. Zhao, A. M. Boriek, A. Anzueto, X. Soler, S. P. Bhatt, S. I. Rennard, R. Wise, A. Comellas, J. W. Ramsdell, G. L. Kinney, M. K. Han, C. H. Martinez, A. Yen, J. Black-Shinn, J. Porszasz, G. J. Criner, N. A. Hanania, A. Sharafkhaneh, J. D. Crapo, B. J. Make, E. K. Silverman, and J. L. Curtis. 2016. "Persistent and Newly Developed Chronic Bronchitis Are Associated with Worse Outcomes in Chronic Obstructive Pulmonary Disease." Ann Am Thorac Soc 13 (7): 1016-25. https://doi.org/10.1513/AnnalsATS.201512-800OC.
Kim, Victor, and Gerard J Criner. 2015. "The chronic bronchitis phenotype in chronic obstructive pulmonary disease: features and implications." Current Opinions in Pulmonary Medicine 21 (2): 133-141.
Lahousse, L., L. J. M. Seys, G. F. Joos, O. H. Franco, B. H. Stricker, and G. G. Brusselle. 2017. "Epidemiology and impact of chronic bronchitis in chronic obstructive pulmonary disease." Eur Respir J 50 (2). https://doi.org/10.1183/13993003.02470-2016.
Liang, Y., Y. Chen, R. Wu, M. Lu, W. Yao, J. Kang, B. Cai, X. Zhou, Z. Liu, P. Chen, D. Sun, J. Zheng, G. Wang, Y. Feng, and Y. Xu. 2017. "Chronic bronchitis is associated with severe exacerbation and prolonged recovery period in Chinese patients with COPD: a multicenter cross-sectional study." J Thorac Dis 9 (12): 5120-5130. https://doi.org/10.21037/jtd.2017.11.54.
Lin, X. G., W. Li, S. Y. Xiang, S. B. Wu, X. F. Zhang, C. W. Jiang, Z. B. Liu, and Y. N. Chen. 2021. "[Electroacupuncture improves lung function by suppressing mucin-5AC mediated EGFR-p38MAPK signaling and inflammation reaction in chronic obstructive pulmonary disease rats]." Zhen Ci Yan Jiu 46 (3): 180-6. https://doi.org/10.13702/j.1000-0607.200420.
Ma, R., Y. Wang, G. Cheng, H. Z. Zhang, H. Y. Wan, and S. G. Huang. 2005. "MUC5AC expression up-regulation goblet cell hyperplasia in the airway of patients with chronic obstructive pulmonary disease." Chin Med Sci J 20 (3): 181-4.
Ordoñez, C. L., R. Khashayar, H. H. Wong, R. Ferrando, R. Wu, D. M. Hyde, J. A. Hotchkiss, Y. Zhang, A. Novikov, G. Dolganov, and J. V. Fahy. 2001. "Mild and moderate asthma is associated with airway goblet cell hyperplasia and abnormalities in mucin gene expression." Am J Respir Crit Care Med 163 (2): 517-23. https://doi.org/10.1164/ajrccm.163.2.2004039.
Pistelli, R., P. Lange, and D. L. Miller. 2003. "Determinants of prognosis of COPD in the elderly: mucus hypersecretion, infections, cardiovascular comorbidity." Eur Respir J Suppl 40: 10s-14s. https://doi.org/10.1183/09031936.03.00403403.
Radicioni, G., A. Ceppe, A. A. Ford, N. E. Alexis, R. G. Barr, E. R. Bleecker, S. A. Christenson, C. B. Cooper, M. K. Han, N. N. Hansel, A. T. Hastie, E. A. Hoffman, R. E. Kanner, F. J. Martinez, E. Ozkan, R. Paine, 3rd, P. G. Woodruff, W. K. O'Neal, R. C. Boucher, and M. Kesimer. 2021. "Airway mucin MUC5AC and MUC5B concentrations and the initiation and progression of chronic obstructive pulmonary disease: an analysis of the SPIROMICS cohort." Lancet Respir Med 9 (11): 1241-1254. https://doi.org/10.1016/s2213-2600(21)00079-5.
Raju, S. V., H. Kim, S. A. Byzek, L. P. Tang, J. E. Trombley, P. Jackson, L. Rasmussen, J. M. Wells, E. F. Libby, E. Dohm, L. Winter, S. L. Samuel, K. R. Zinn, J. E. Blalock, T. R. Schoeb, M. T. Dransfield, and S. M. Rowe. 2016. "A ferret model of COPD-related chronic bronchitis." JCI Insight 1 (15): e87536. https://doi.org/10.1172/jci.insight.87536.
Ramos, F. L., J. S. Krahnke, and V. Kim. 2014. "Clinical issues of mucus accumulation in COPD." Int J Chron Obstruct Pulmon Dis 9: 139-50. https://doi.org/10.2147/copd.S38938.
Rose, M. C., and J. A. Voynow. 2006. "Respiratory tract mucin genes and mucin glycoproteins in health and disease." Physiol Rev 86 (1): 245-78. https://doi.org/10.1152/physrev.00010.2005.
Shen, Y., S. Huang, J. Kang, J. Lin, K. Lai, Y. Sun, W. Xiao, L. Yang, W. Yao, S. Cai, K. Huang, and F. Wen. 2018. "Management of airway mucus hypersecretion in chronic airway inflammatory disease: Chinese expert consensus (English edition)." Int J Chron Obstruct Pulmon Dis 13: 399-407. https://doi.org/10.2147/copd.S144312.
Sherman, C. B., X. Xu, F. E. Speizer, B. G. Ferris, Jr., S. T. Weiss, and D. W. Dockery. 1992. "Longitudinal lung function decline in subjects with respiratory symptoms." Am Rev Respir Dis 146 (4): 855-9. https://doi.org/10.1164/ajrccm/146.4.855.
Singer, M., L. D. Martin, B. B. Vargaftig, J. Park, A. D. Gruber, Y. Li, and K. B. Adler. 2004. "A MARCKS-related peptide blocks mucus hypersecretion in a mouse model of asthma." Nat Med 10 (2): 193-6. https://doi.org/10.1038/nm983.
Verdugo, P. 1991. "Mucin exocytosis." Am Rev Respir Dis 144 (3 Pt 2): S33-7. https://doi.org/10.1164/ajrccm/144.3_pt_2.S33.
Vestbo, J., E. Prescott, and P. Lange. 1996. "Association of chronic mucus hypersecretion with FEV1 decline and chronic obstructive pulmonary disease morbidity. Copenhagen City Heart Study Group." Am J Respir Crit Care Med 153 (5): 1530-5. https://doi.org/10.1164/ajrccm.153.5.8630597.
Vestbo, J., and F. V. Rasmussen. 1989. "Respiratory symptoms and FEV1 as predictors of hospitalization and medication in the following 12 years due to respiratory disease." Eur Respir J 2 (8): 710-5.
Viegi, G., F. Pistelli, D. L. Sherrill, S. Maio, S. Baldacci, and L. Carrozzi. 2007. "Definition, epidemiology and natural history of COPD." Eur Respir J 30 (5): 993-1013. https://doi.org/10.1183/09031936.00082507.
Wang, K., Y. L. Feng, F. Q. Wen, X. R. Chen, X. M. Ou, D. Xu, J. Yang, and Z. P. Deng. 2007. "Increased expression of human calcium-activated chloride channel 1 is correlated with mucus overproduction in the airways of Chinese patients with chronic obstructive pulmonary disease." Chin Med J (Engl) 120 (12): 1051-7.
Wei, L., J. Zhao, J. Bao, Y. Ma, Y. Shang, and Z. Gao. 2019. "The characteristics and clinical significance of mucin levels in bronchoalveolar lavage fluid of patients with interstitial lung disease." J Investig Med 67 (4): 761-766. https://doi.org/10.1136/jim-2018-000785.
Whitsett, J. A. 2018. "Airway Epithelial Differentiation and Mucociliary Clearance." Ann Am Thorac Soc 15 (Suppl 3): S143-s148. https://doi.org/10.1513/AnnalsATS.201802-128AW.